voltage-dependent calcium channel gamma-5
KEGG ortholog K04870
Symbol: CACNG5

Pathways:
  MAPK signaling pathway (map04010)
  Cardiac muscle contraction (map04260)
  Adrenergic signaling in cardiomyocytes (map04261)
  Oxytocin signaling pathway (map04921)
  Hypertrophic cardiomyopathy (map05410)
  Arrhythmogenic right ventricular cardiomyopathy (map05412)
  Dilated cardiomyopathy (map05414)

Functional classification:
  KEGG Orthology (KO) > Brite Hierarchies > Protein families: signaling and cellular processes > Ion channels
  Ion channels > Voltage-gated cation channels > Calcium channel, voltage-gated (Cav)

Genes in model organisms:
  Homo sapiens (human): CACNG5
  Mus musculus (house mouse): Cacng5
  Rattus norvegicus (rat): Cacng5
  Danio rerio (zebrafish): cacng5b, cacng5a

Cross-references:
  GO: 0005245
  TC: 8.A.16.2.4

References:
  Moss FJ et al. The novel product of a five-exon stargazin-related gene abolishes Ca(V)2.2 calcium channel expression. EMBO J 21:1514-23 (2002) doi:10.1093/emboj/21.7.1514
